Nuclear Factor Kappa B (NFKB) in the Immune Response against Parasites
The Role of Nuclear Factor Kappa B (NF-κB) in the Immune Response against Parasites. Piotr Bąska, et al. Pathogens. 2022 Mar;11(3):310. PMC8950322, F1

Schematic model of NF-κB activation through canonical and non-canonical pathways. Canonical activation involves TGF-β activated kinase-1 (TAK1) which phosphorylates Inhibitory Kappa B Kinase β (IKKβ) complexed with IKKα and IKKγ (NEMO). This leads to phosphorylation of the α Inhibitor of κB (IκBα), its detachment from the p56/p50 dimer, ubiquitination, and proteasomal degradation. Released p65/p50 dimer migrates to the nucleus and binds to DNA sequences leading to transcription of appropriate genes. During the noncanonical pathway, NF-κB-inducing kinase (NIK) phosphorylates the IKKα dimer which phosphorylates p100 leading to its disruption and release of the RelB/p52 dimer. The dimer migrates to the nucleus and regulates the transcription of particular genes.
